4-hydroxy-L-threonine = glycolaldehyde + glycine
Rhea reaction RHEA:28779

Participants:
- 4-hydroxy-L-threonine [4-hydroxy-L-threonine zwitterion]: CHEBI:60904; formula C4H9NO4, charge 0; SMILES [NH3+][C@H](C(=O)[O-])[C@H](O)CO
- glycolaldehyde: CHEBI:17071; formula C2H4O2, charge 0; SMILES O=CCO
- glycine [glycine zwitterion]: CHEBI:57305; formula C2H5NO2, charge 0; SMILES [NH3+]CC(=O)[O-]
Reaction SMILES (left to right): [NH3+][C@H](C(=O)[O-])[C@H](O)CO>>[H]C(=O)CO.[NH3+]CC(=O)[O-]
Status: approved, chemically balanced.
Gene Ontology function: GO:0103042 4-hydroxy-L-threonine aldolase activity
Cross-references: EcoCyc RXN0-6563; MetaCyc RXN0-6563

Literature: PMID:21119630
